methyl indole-3-acetate interconversion

Organisms with evidence: Populus trichocarpa, Arabidopsis thaliana, Picea glauca
Source: PlantCyc 17.0

Reaction steps:
1. S-adenosyl-L-methionine + (indol-3-yl)acetate => methyl (indol-3-yl)acetate + S-adenosyl-L-homocysteine (EC 2.1.1.278; RXN-9825)
   enzyme: indole-3-acetate carboxyl methyltransferase [Picea glauca], gene not recorded; evidence: PMID 19369216. Note: PgIAMT1 is a member of the SABATH family of methyltransferases. Purified recombinant PgIAMT1 has a kcat of 0.08 s^-1 with (indol-3-yl)acetate and a calculated catalytic efficiency of 4414 s^-1 M^-1 (Kcat/Km).
   enzyme: indole-3-acetate carboxyl methyltransferase [Arabidopsis thaliana], encoded by AT5G55250; evidence: PMID 18367217, 16169896, 12897246, 17499822. Note: IAMT1 is capable of methylating indole-3-acetic acid (IAA) in vitro [PMID 12897246, 16169896]. Methylation fundamentally affects the biochemical properties of this major phytohormone by changing it from an acidic compound to a nonpolar compound. The biological function of methyl-IAA (MeIAA) is still under investigation, but, low levels of this compound can be detected in Arabidopsis tissue. In addition, overexpression of the IAMT1 enzyme can cause several auxin-related phenotypes including leaf curvature and altered gravitropism. IAMT1 transcript expression varies across tissues and throughout development. There is a notably high level of expression in leaf margins with correlates well with the phenotypes observed in plants with altered levels of IAMT1. IAMT1 is a member of the SABATH family of methyltransferases. Purified recombinant AtIAMT1 has a kcat of 0.092 s^-1 with (indol-3-yl)acetate and a calculated catalytic efficiency of 2200 s^-1 M^-1 (Kcat/Km). Structural analysis has identified the S-adenosyl-L-methionine binding pocket of the SAM-salicylic acid methyltransferase member of the SABATH family from Clarkia breweri, and AtIAMT1 shares all of the conserved amino acids in this pocket. However, the tryptophan226 residue in the salicyclic acid binding pocket is replaced by a glycine in both PtIAMT1 and AtIAMT1, suggesting that this residue is important for determining substrate specificity [PMID 12897246, 17499822].
   enzyme: indole-3-acetate carboxyl methyltransferase [Populus trichocarpa], encoded by IAMT1 (JGI-753205); activated by Zn2+, K+; inhibited by Cu2+, Mn2+, Fe2+; evidence: PMID 17499822, 12897246. Note: PtIAMT1 is a member of the SABATH family of methyltransferases. Purified recombinant PtIAMT1 has a catalytic activity of 60 pkat/mg protein for indole-3-acetate and a calculated catalytic efficiency of 4782 s^-1 M^-1 (Kcat/Km). This enzyme also has a lower catalytic activity of 6.6 pkat/mg protein with indole-3-butryic acid. PtIAMT1 has also been tested with salicylic acid, benzoic acid, jasmonic acid, and farnesoic acid, which are substates of other SABATH proteins, but, no activity is reported for these compounds. Structural analysis has identified the S-adenosyl-L-methionine binding pocket of the SAM-salicylic acid methyltransferase member of the SABATH family from Clarkia breweri, and PtIAMT1 shares all of the conserved amino acids in this pocket. However, the tryptophan226 residue in the salicyclic acid binding pocket is replaced by a glycine in both PtIAMT1 and AtIAMT1, suggesting that this residue is important for determining substrate specificity. Transcript analysis reveals that PtIAMT1 is expressed at high levels in young leaves and stems, and at low levels in roots. No expression is detected in old leaves.
   follows step 2
2. methyl (indol-3-yl)acetate + H2O => (indol-3-yl)acetate + methanol (EC 3.1.1.1; RXN0A-10711)
   enzyme: methyl indole-3-acetate methylesterase [Arabidopsis thaliana], encoded by AT2G23560; evidence: PMID 18467465. Note: This enzyme has methylesterase activity against methyl indole-3-acetate (MeIAA) and methyl salicylate (MeSA) in vitro but its biological activity in vivo has not been determined. Transcript levels for this gene are up-regulated following pathogen attack.
   enzyme: methyl indole-3-acetate methylesterase [Arabidopsis thaliana], encoded by ME8 (AT2G23600); evidence: PMID 18467465, 18643994. Note: This enzyme has methylesterase activity against methyl indole-3-acetate (MeIAA), methyl salicylate (MeSA), and methyl jasmonate (MeJA) in vitro but its biological activity in vivo has not been determined. It has a much higher affinity for MeSA than for MeJA and MeIAA in vitro.
   enzyme: methyl indole-3-acetate methylesterase [Arabidopsis thaliana], encoded by AT2G23620; evidence: PMID 18467465, 18643994. Note: This enzyme has methylesterase activity against methyl indole-3-acetate (MeIAA), methyl salicylate (MeSA), and methyl jasmonate (MeJA) in vitro. MES1 has a much higher activity with MeSA than MeIAA or MeJA in vitro. In addition, it can complement the systemic acquired resistance (SAR)-deficient phenotype of tobacco plants with reduced SABP2 expression. And, its transcript levels are up-regulated in response to pathogen attack. All of these suggest that MES1 likely plays a role in SA metabolism and SAR responses in vivo.
   enzyme: methyl indole-3-acetate methylesterase [Arabidopsis thaliana], encoded by AT3G10870; evidence: PMID 18467465. Note: MES17, one of several carboxylesterases identified in Arabidopsis, can hydrolyze methyl indole-3-acetate (MeIAA) to release free IAA, an important phytohormone. It shows substrate specificity in vitro, and, unlike several other methylesterase family members, it does not have the ability to act on methyl jamsonate, methyl salicylate, or methyl gibberellates. A recombinant form of the enzyme purified from E.coli has a Kcat value of 0.18 s^-1 when measured using MeIAA at a pH of 7.5. The activity of this enzyme can be strongly inhibited (44%-75%) by 5 mM Fe2+, Fe3+, Cu2+, Zn 2+, whereas 5 mM Ca2+ and Mn 2+ only cause a mild reduction in enzyme activity. MES17 hydrolase activity is not affected by 5 mM Na+, Mg2+, K+, or NH4+. Several other methylesterases in Arabidopsis, namely MES1, MES2, MES3, MES7, MES9, MES16, and MES18 can cleave MeIAA in vitro but their in vivo role in MeIAA catabolism has not been confirmed.
   enzyme: methyl indole-3-acetate methylesterase [Arabidopsis thaliana], encoded by AT4G16690, AT2G23610; evidence: PMID 18467465. Note: This enzyme has methylesterase activity against methyl indole-3-acetate (MeIAA) and methyl jasmonate (MeJA) in vitro but its biological activity in vivo has not been determined.
   enzyme: methyl indole-3-acetate methylesterase [Arabidopsis thaliana], encoded by AT4G37150; evidence: PMID 18467465, 18643994. Note: This enzyme has methylesterase activity against methyl indole-3-acetate (MeIAA), methyl salicylate (MeSA), and methyl jasmonate (MeJA) in vitro but its biological activity in vivo has not been conclusively determined. MES9 has higher activity with MeSA than MeIAA or MeJA in vitro. In addition, it can complement the systemic acquired resistance (SAR)-deficient phenotype of tobacco plants with reduced SABP2 expression. And, its transcript levels are up-regulated in response to pathogen attack. All of these suggest that MES9 likely plays a role in SA metabolism and SAR responses in vivo.
   enzyme: methyl indole-3-acetate methylesterase [Arabidopsis thaliana], encoded by AT5G58310; evidence: PMID 18467465. Note: This enzyme has methylesterase activity against methyl indole-3-acetate (MeIAA) in vitro but its biological activity in vivo has not been determined.

Genes (10): AT5G55250, IAMT1, AT2G23560, ME8, AT2G23620, AT3G10870, AT4G16690, AT4G37150, AT2G23610, AT5G58310

Identifier: PWY0A-6303
Pathway class: Auxin Biosynthesis
Expected taxonomic range: Embryophyta
References: PMID 16169896, 18467465, 19369216, 15749753, 17916738, 18367217

Summary:
Indole-3-acetic acid (IAA) is an abundant form of the potent phytohormone auxin. It affects many aspects of plant growth and development and also participates in responses to biotic and abiotic stimuli [PMID 15749753, 18541211]. IAA can be conjugated to a number of small molecules, including sugars and amino acids and it can be modified with additional functional groups, including a methyl group. All of these additions, including methylation, can affect the biological activity and biochemical properties of this important hormone [PMID 15749753]. The biological relevance of methyl IAA (MeIAA) is still under investigation. The addition of a methyl group to IAA converts it from an acid to a nonpolar compound and should enable it to cross membranes more easily. [PMID 18467465]. Some experiments suggest that MeIAA is an inactive form of IAA [PMID 18467465]. On the other hand, several studies have shown that the exogenous application of MeIAA can cause auxin-like phenotypic changes in plants, and, in some cases, the phenotypes are even stronger than when IAA is applied directly [PMID 16169896, 17926040]. Therefore, if MeIAA is inactive, this suggests that plants must have adequate levels of MeIAA methylesterase activity to convert exogenously applied MeIAA to IAA. Endogenous MeIAA, like methyl salicylate [PMID 17916738], may be a transport form of the hormone that is moved from its site of production to a site of auxin activity and then transformed into active IAA by methylesterases [PMID 18467465]. MeIAA is difficult to detect in plants [PMID 16169896, 18467465], and this compound only accumulates at very low levels in Arabidopsis [PMID 18367217] however it has been observed in a number of plant species (catalogued in KNApSAcK). In addition, the phenotypic effects caused by changes the levels of IAMT or MES activity in plants argue that this pathway is important for normal plant growth and development [PMID 16169896, 18467465]. Additional work will be needed to clarify the biological role of MeIAA and to identify the taxonomic distribution of this pathway that can reversibly methylate an important regulator of plant growth, development, and environmental response. Please note: Neither MeIAA nor MeIAA methylesterase activity have been experimentally verified in Populus trichocarpa or Picea glauca even though both have active IAA methyltransferases [PMID 17499822, 19369216]. However, it seems likely that the back reaction occurs. Notably, Populus trichocarpa and other Picea species do have predicted proteins with high similarity to the MeIAA methylesterase from Arabidopsis.
